Reactions of EC class no EC number outside named pathways (BKMS-react) (part 1 of 12)

1. GDP-glucose + H2O = D-glucose + GDP
   enzyme: no enzyme assigned
   note: natural substrates
   ids: KEGG R00337; MetaCyc GDP-GLUCOSIDASE-RXN; SABIO-RK 14407; BRENDA BR16001
2. hydroxylamine + O2 = nitrite + H2O + H+
   enzyme: no enzyme assigned
   note: not using oxygen directly, but electron-transferring (see R08757+R02161+R00081); natural substrates
   ids: KEGG R00793; MetaCyc RXN-13595; BRENDA BR36984
3. alpha-maltose = beta-maltose
   enzyme: no enzyme assigned
   note: natural substrates
   ids: KEGG R07319; MetaCyc 5.1.3.21-RXN,RXN-14351,RXN0-1741,TRANS-RXN-239,TRANS-RXN-245,TRANS-RXN0-575; BRENDA BR44346
4. acetyl-CoA + kanamycin-B = CoA + N6'-acetylkanamycin-B
   enzyme: no enzyme assigned
   note: natural substrates
   ids: KEGG R01889; MetaCyc AMINOGLYCOSIDE-N6-ACETYLTRANSFERASE-RXN; SABIO-RK 11224; BRENDA BR47413
5. a [histone H3]-N6,N6-dimethyl-L-lysine36 + 2-oxoglutarate + O2 = a [histone H3]-N6-methyl-L-lysine36 + succinate + formaldehyde + CO2
   enzyme: no enzyme assigned
   note: natural substrates, protein
   ids: MetaCyc RXN-20631; BRENDA BR48745
6. pheophorbide a + H2O = C-132-carboxypyropheophorbide a + methanol
   enzyme: no enzyme assigned
   note: subsequently R08976; natural substrates
   ids: KEGG R08975; MetaCyc RXN-13938; BRENDA BR48855
7. 1-hydroxymenth-8-en-2-one + NADPH + H+ + O2 = 7-hydroxy-4-isopropenyl-7-methyloxepan-2-one + NADP+ + H2O
   enzyme: no enzyme assigned
   note: natural substrates
   ids: MetaCyc RXN-9414; BRENDA BR48907
8. ATP + [tubulin]-L-glutamate + L-glutamate = [tubulin]-(gamma-L-glutamyl)-L-glutamate + ADP + phosphate
   enzyme: no enzyme assigned
   note: natural substrates
   ids: MetaCyc RXN-20880; BRENDA BR49098
9. L-tyrosine + NADP+ + iodide = 3-iodo-L-tyrosine + NADPH + H+
   enzyme: no enzyme assigned
   note: The enzyme activity has only been demonstrated in the direction of 3-deiodination. Present in a transmembrane flavoprotein. Requires FMN; natural substrates
   ids: MetaCyc RXN-11330,RXN-13402; BRENDA BR49225,BR51397
10. 3-iodo-L-tyrosine + NADP+ + iodide = 3,5-diiodo-L-tyrosine + NADPH + H+
   enzyme: no enzyme assigned
   note: The enzyme activity has only been demonstrated in the direction of 3-deiodination. Present in a transmembrane flavoprotein. Requires FMN; natural substrates
   ids: MetaCyc RXN-11331; BRENDA BR49226
11. S-adenosyl-L-methionine + 3',5'-O-dimethyltricetin = S-adenosyl-L-homocysteine + 3',4',5'-O-trimethyltricetin
   enzyme: no enzyme assigned
   note: The enzyme from Triticum aestivum catalyses the sequential O-methylation of tricetin via 3'-O-methyltricetin, 3',5'-O-methyltricetin to 3',4',5'-O-trimethyltricetin |CITS: [16730127]|.; natural substrates
   ids: MetaCyc RXN-11584; BRENDA BR49278
12. ATP + cobyrinate + L-glutamine + H2O = ADP + phosphate + cobyrinate c-monamide + L-glutamate
   enzyme: no enzyme assigned
   note: natural substrates
   ids: MetaCyc RXN-14256; BRENDA BR49517
13. ATP + cobyrinate c-monamide + L-glutamine + H2O = ADP + phosphate + cobyrinate a,c-diamide + L-glutamate
   enzyme: no enzyme assigned
   note: natural substrates
   ids: MetaCyc RXN-14257; BRENDA BR49518
14. adenosine + O2 = 5'-dehydroadenosine + H2O2
   enzyme: no enzyme assigned
   note: subsequently R05697; This is one of the two reactions catalyzed by nucleoside:oxygen 5'-oxidoreductase (H2O2-forming), |FRAME:1.1.3.39-RXN EC 1.1.3.39|.  (1) |FRAME:RXN-11786|  (2) |FRAME:RXN-11787|  5'-dehydro nucleosides are released from the enzyme after the completion of the first reaction, and serve as substrates for the second reaction.  The overall reaction is:  |FRAME:1.1.3.39-RXN| ; natural substrates
   ids: KEGG R05696; MetaCyc RXN-11786; BRENDA BR49528
15. S-adenosyl-L-methionine + N2-methylguanine10 in tRNA = S-adenosyl-L-homocysteine + N2-dimethylguanine10 in tRNA
   enzyme: no enzyme assigned
   note: The enzyme catalyzes two reactions.  This reaction is part of the overall reaction  |FRAME: RXN-12373|.; natural substrates, nucleotide
   ids: MetaCyc RXN-12372; BRENDA BR49686
16. p-tRNAHis + ATP = App-tRNAHis + diphosphate
   enzyme: no enzyme assigned
   note: In eukarya an additional guanosine residue is added post-transcriptionally to the 5'-end of tRNAHis molecules. The addition occurs opposite a universally conserved adenosine73 and is thus the result of a non-templated 3'-5' addition reaction. The additional guanosine residue is an important determinant for aminoacylation by |FRAME: HISTIDINE--TRNA-LIGASE-RXN "EC 6.1.1.21, histidyl-tRNA ligase"|. The enzyme requires a divalent cation for activity |CITS: [1660461]|. ATP activation is not required when the substrate contains a 5-triphosphate (ppp-tRNAHis) |CITS: [14633974]|.  The enzyme catalyzes two successive reactions. This overall reaction is:  |FRAME: RXN-12502|.; natural substrates, nucleotide
   ids: MetaCyc RXN-12503; BRENDA BR49714
17. App-tRNAHis + GTP = pppGp-tRNAHis + AMP
   enzyme: no enzyme assigned
   note: natural substrates, nucleotide
   ids: MetaCyc RXN-12504; BRENDA BR49715
18. D-ribose 5-phosphate + D-glyceraldehyde 3-phosphate + NH3 = pyridoxal 5'-phosphate + 4 H2O + phosphate
   enzyme: no enzyme assigned
   note: This is one of two reactions catalyzed by the enzyme.  The overall reaction is:  |FRAME: RXN-11322|; natural substrates
   ids: MetaCyc RXN-12590; SABIO-RK 15392; BRENDA BR49786,BS426243
19. P1,P5-bis(5'-adenosyl)pentaphosphate + H2O = adenosine 5'-tetraphosphate + AMP
   enzyme: no enzyme assigned
   note: natural substrates
   ids: MetaCyc RXN-10774; SABIO-RK 14632; BRENDA BR49922
20. L-glutamate + 2 oxidized ferredoxin + H2O = NH3 + 2-oxoglutarate + 2 reduced ferredoxin + 2 H+
   enzyme: no enzyme assigned
   note: natural substrates, generic, protein
   ids: MetaCyc RXN-12878; BRENDA BR49966
21. (2E,6E)-farnesyl diphosphate = (-)-alpha-cuprenene + diphosphate
   enzyme: no enzyme assigned
   note: natural substrates
   ids: MetaCyc RXN-8426; SABIO-RK 15976; BRENDA BR49992
22. Methylureidoacrylate + H2O <=> Methylaminoacrylate + Carbamate
   enzyme: no enzyme assigned
   note: The enzyme also shows activity towards ureidoacrylate. Part of the Rut pyrimidine catabolic pathway.; natural substrates
   ids: MetaCyc RXN-12896; BRENDA BR50064
23. S-adenosyl-L-methionine + C30 botryococcene = S-adenosyl-L-homocysteine + 20-methyl-21,22-didehydro-20,21-dihydrobotryococcene
   enzyme: no enzyme assigned
   note: natural substrates
   ids: MetaCyc RXN-14258; BRENDA BR50279
24. S-adenosyl-L-methionine + 20-methyl-21,22-didehydro-20,21-dihydrobotryococcene = S-adenosyl-L-homocysteine + 3,20-dimethyl-1,2,21,22-tetradehydro-2,3,20,21-tetrahydrobotryococcene
   enzyme: no enzyme assigned
   note: natural substrates
   ids: MetaCyc RXN-14259; BRENDA BR50280
25. N-(carboxyaminomethyl)urea = N-(aminomethyl)urea + CO2
   enzyme: no enzyme assigned
   note: natural substrates
   ids: KEGG R05171; MetaCyc RXN-13200; BRENDA BR50352
26. N-(aminomethyl)urea + H2O = N-(hydroxymethyl)urea + NH3
   enzyme: no enzyme assigned
   note: natural substrates
   ids: KEGG R05172; MetaCyc RXN-13201; BRENDA BR50353
27. a 7-oxoheptanoyl-[acyl-carrier protein] + oxidized flavodoxin + H2O = a pimeloyl-[acyl-carrier protein] + reduced flavodoxin + H+
   enzyme: no enzyme assigned
   note: natural substrates, generic, protein
   ids: MetaCyc RXN-13837; BRENDA BR50377
28. cyclo(L-leucyl-L-phenylalanyl) + O2 = cyclo[(Z)-alpha,beta-didehydrophenylalanyl-L-leucyl] + H2O2
   enzyme: no enzyme assigned
   note: natural substrates
   ids: MetaCyc RXN-14308; BRENDA BR50509
29. cyclo[(Z)-alpha,beta-didehydrophenylalanyl-L-leucyl] + O2 = albonoursin + H2O2
   enzyme: no enzyme assigned
   note: natural substrates
   ids: MetaCyc RXN-14309; BRENDA BR50510
30. S-adenosyl-L-methionine + 2-[(3S)-3-carboxy-3-aminopropyl]-L-histidine-[translation elongation factor 2] = S-adenosyl-L-homocysteine + 2-[(3S)-3-carboxy-3-(methylamino)propyl]-L-histidine-[translation elongation factor 2]
   enzyme: no enzyme assigned
   note: subsequently R08468; natural substrates, protein
   ids: KEGG R04481; MetaCyc RXN-11370; BRENDA BR50529
31. a protopanaxadiol-type ginsenoside with two glucosyl residues at position 3 + H2O = a protopanaxadiol-type ginsenoside with one glucosyl residue at position 3 + D-glucopyranose
   enzyme: no enzyme assigned
   note: natural substrates
   ids: MetaCyc RXN-11131; BRENDA BR50689
32. a protopanaxatriol-type ginsenoside with two glycosyl residues at position 6 + H2O = a protopanaxatriol-type ginsenoside with a single glucosyl at position 6 + a monosaccharide
   enzyme: no enzyme assigned
   note: natural substrates
   ids: MetaCyc RXN-14624; BRENDA BR50691
33. a protopanaxatriol-type ginsenoside with a single glucosyl at position 6 + H2O = a protopanaxatriol-type ginsenoside with no glycosidic modification at position 6 + D-glucopyranose
   enzyme: no enzyme assigned
   note: natural substrates
   ids: MetaCyc RXN-14625; BRENDA BR50692
34. a protopanaxadiol-type ginsenoside with one glucosyl residue at position 3 + H2O = a protopanaxadiol-type ginsenoside with no glycosidic modification at position 3 + D-glucopyranose
   enzyme: no enzyme assigned
   note: natural substrates
   ids: MetaCyc RXN-14619; BRENDA BR50703
35. carbamoyl phosphate + ATP + H2O = diphosphate + O-carbamoyladenylate + phosphate
   enzyme: no enzyme assigned
   note: natural substrates
   ids: MetaCyc RXN-14552; BRENDA BR50755
36. O-carbamoyladenylate + tobramycin = AMP + nebramycin 5'
   enzyme: no enzyme assigned
   note: natural substrates
   ids: MetaCyc RXN-13168; BRENDA BR50756
37. O-carbamoyladenylate + kanamycin A = AMP + 6''-O-carbamoylkanamycin A
   enzyme: no enzyme assigned
   note: natural substrates
   ids: MetaCyc RXN-13167; BRENDA BR50757
38. NAD+ = cyclic ADP-ribose + nicotinamide
   enzyme: no enzyme assigned
   note: natural substrates
   ids: MetaCyc RXN-13872; SABIO-RK 9728; BRENDA BR50830,BS94813
39. cyclic ADP-ribose + H2O = ADP-D-ribose
   enzyme: no enzyme assigned
   note: natural substrates
   ids: MetaCyc RXN-13873; SABIO-RK 7315; BRENDA BR50831
40. NADP+ = 2'-phospho-cyclic ADP-ribose + nicotinamide
   enzyme: no enzyme assigned
   note: natural substrates
   ids: MetaCyc RXN-13971; BRENDA BR50956
41. 2'-phospho-cyclic ADP-ribose + nicotinate = nicotinate-adenine dinucleotide phosphate
   enzyme: no enzyme assigned
   note: natural substrates, nucleotide
   ids: MetaCyc RXN-13972; BRENDA BR50957
42. 4 Fe(II) + O2 + 6 H2O = 4 [FeO(OH)] + 8 H+
   enzyme: no enzyme assigned
   note: natural substrates
   ids: MetaCyc RXN-15293,RXN-15294; BRENDA BR51033,BR51035
43. 2 Fe(II) + O2 + 4 H2O = 2 [FeO(OH)] + 4 H+ + H2O2
   enzyme: no enzyme assigned
   note: natural substrates
   ids: MetaCyc RXN-15292; BRENDA BR51034
44. ATP + GTP = pppGp(2'-5')A + diphosphate
   enzyme: no enzyme assigned
   note: natural substrates
   ids: MetaCyc RXN-15539; BRENDA BR51048
45. pppGp(2'-5')A = cyclic Gp(2'-5')Ap(3'-5') + diphosphate
   enzyme: no enzyme assigned
   note: natural substrates
   ids: MetaCyc RXN-15540; BRENDA BR51049
46. 1-aminocyclopropane-1-carboxylate = 2-aminobut-2-enoate
   enzyme: no enzyme assigned
   note: natural substrates
   ids: MetaCyc RXN-15149; BRENDA BR51053
47. N-(5'-Phospho-D-1'-ribulosylformimino)-5-amino-1-(5''-phospho-D-ribosyl)-4-imidazolecarboxamide + Ammonia <=> 1-(5'-Phosphoribosyl)-5-amino-4-imidazolecarboxamide + D-erythro-1-(Imidazol-4-yl)glycerol 3-phosphate + H2O
   enzyme: no enzyme assigned
   note: natural substrates
   ids: MetaCyc RXN-17900; SABIO-RK 7138; BRENDA BR51142,BR52466
48. L-cystathionine = L-cysteine + 2-aminobut-2-enoate
   enzyme: no enzyme assigned
   note: a part of multi-step reaction (R01001, R08632+R08637)   subsequently R08637; natural substrates
   ids: KEGG R08632; MetaCyc RXN-14048; BRENDA BR51158
49. L-homocysteine = hydrogen sulfide + 2-aminobut-2-enoate
   enzyme: no enzyme assigned
   note: a part of multi-step reaction (R01283, R08633+R08637)   subsequently R08637; natural substrates
   ids: KEGG R08633; MetaCyc RXN-15148; BRENDA BR51160
50. L-cysteate = hydrogensulfite + 2-aminoprop-2-enoate
   enzyme: no enzyme assigned
   note: natural substrates
   ids: MetaCyc RXN-15583; BRENDA BR51161
51. L-allo-threonine + NADP+ = L-2-amino-3-oxobutanoate + NADPH + H+
   enzyme: no enzyme assigned
   note: natural substrates
   ids: MetaCyc RXN-16000; BRENDA BR51166
52. L-serine + NADP+ = 2-aminomalonate semialdehyde + NADPH + H+
   enzyme: no enzyme assigned
   note: first step of two-step reaction (see R10984, R06126+R06830); natural substrates
   ids: KEGG R06126; MetaCyc RXN0-2201; BRENDA BR51339
53. L-serine + NAD+ = 2-aminomalonate semialdehyde + NADH + H+
   enzyme: no enzyme assigned
   note: natural substrates
   ids: MetaCyc RXN-16007; SABIO-RK 7234; BRENDA BR51441,BS186960
54. S-adenosyl-L-methionine + [protein]-Nomega-methyl-L-arginine = S-adenosyl-L-homocysteine + [protein]-Nomega,Nomega-dimethyl-L-arginine
   enzyme: no enzyme assigned
   note: natural substrates, protein
   ids: MetaCyc RXN-16891,RXN-16892; BRENDA BR51516,BR51518
55. ferulate = 4-vinylguaiacol + CO2
   enzyme: no enzyme assigned
   note: natural substrates
   ids: MetaCyc RXN-801; SABIO-RK 12042; BRENDA BR51534
56. spheroidene + 2 reduced ferredoxin [iron-sulfur] cluster + O2 + 2 H+ = 2-hydroxyspheroidene + 2 oxidized ferredoxin [iron-sulfur] cluster + H2O
   enzyme: no enzyme assigned
   note: natural substrates, generic, protein
   ids: MetaCyc RXN-15623; BRENDA BR51583
57. 2-hydroxyspheroidene + 2 reduced ferredoxin [iron-sulfur] cluster + O2 + 2 H+ = 2,2-dihydroxyspheroidene + 2 oxidized ferredoxin [iron-sulfur] cluster + H2O
   enzyme: no enzyme assigned
   note: natural substrates, generic, protein
   ids: MetaCyc RXN-15624; BRENDA BR51584
58. 2,2-dihydroxyspheroidene = spheroiden-2-one + H2O
   enzyme: no enzyme assigned
   note: natural substrates
   ids: MetaCyc RXN-15625; BRENDA BR51585
59. spirilloxanthin + 2 reduced ferredoxin [iron-sulfur] cluster + O2 + 2 H+ = 2-hydroxyspirilloxanthin + 2 oxidized ferredoxin [iron-sulfur] cluster + H2O
   enzyme: no enzyme assigned
   note: natural substrates, generic, protein
   ids: MetaCyc RXN-15626; BRENDA BR51586
60. 2-hydroxyspirilloxanthin + 2 reduced ferredoxin [iron-sulfur] cluster + O2 + 2 H+ = 2,2-dihydroxyspirilloxanthin + 2 oxidized ferredoxin [iron-sulfur] cluster + H2O
   enzyme: no enzyme assigned
   note: natural substrates, generic, protein
   ids: MetaCyc RXN-15627; BRENDA BR51587
61. 2,2-dihydroxyspirilloxanthin = 2-oxospirilloxanthin + H2O
   enzyme: no enzyme assigned
   note: natural substrates
   ids: MetaCyc RXN-15628; BRENDA BR51588
62. 2-oxospirilloxanthin + 2 reduced ferredoxin [iron-sulfur] cluster + O2 + 2 H+ = 2'-hydroxy-2-oxospirilloxanthin + 2 oxidized ferredoxin [iron-sulfur] cluster + H2O
   enzyme: no enzyme assigned
   note: natural substrates, generic, protein
   ids: MetaCyc RXN-15629; BRENDA BR51589
63. 2-(hydroxyphosphonoylmethyl)malate = 2-(phosphinatomethylidene)butanedioate + H2O
   enzyme: no enzyme assigned
   note: natural substrates
   ids: MetaCyc RXN-17527; BRENDA BR51658
64. 2-(phosphinatomethylidene)butanedioate + H2O = 3-(hydroxyphosphonoylmethyl)malate
   enzyme: no enzyme assigned
   note: natural substrates
   ids: MetaCyc RXN-17528; BRENDA BR51659
65. (3E,5R)-5-carboxy-2-oxohept-3-enedioate = (2Z,4Z)-2-hydroxyhepta-2,4-dienedioate + CO2
   enzyme: no enzyme assigned
   note: natural substrates
   ids: MetaCyc CARBOXY-OXOHEPT-ENEDIOATE-DECARBOXY-RXN; BRENDA BR51729
66. ATP + [DNA ligase]-L-lysine = [DNA ligase]-N6-(5'-adenylyl)-L-lysine + diphosphate
   enzyme: no enzyme assigned
   note: natural substrates, nucleotide, protein
   ids: MetaCyc RXN-17917; BRENDA BR51750,BR51814
67. ethylenediaminetetraacetate + FMNH2 + O2 = ethylenediaminetriacetate + glyoxylate + FMN + H2O
   enzyme: no enzyme assigned
   note: natural substrates
   ids: MetaCyc RXN-17507; BRENDA BR51811
68. ethylenediaminetriacetate + FMNH2 + O2 = ethylenediamine-N,N'-diacetate + glyoxylate + FMN + H2O
   enzyme: no enzyme assigned
   note: natural substrates
   ids: MetaCyc RXN-17508; BRENDA BR51812
69. ADP + [DNA ligase]-L-lysine = 5'-adenosyl [DNA ligase]-Nepsilon-phosphono-L-lysine + phosphate
   enzyme: no enzyme assigned
   note: natural substrates, nucleotide, protein
   ids: MetaCyc RXN-17924; BRENDA BR51817
70. GTP + [RNA 3'-phosphate cyclase]-L-histidine = 5'-guanosyl [RNA 3'-phosphate cyclase]-Ntau-phosphono-L-histidine + diphosphate
   enzyme: no enzyme assigned
   note: natural substrates, protein
   ids: MetaCyc RXN-17932; BRENDA BR51826
71. ATP + [RNA 3'-phosphate cyclase]-L-histidine = [RNA 3'-phosphate cyclase]-Ntau-(5'-adenylyl)-L-histidine + diphosphate
   enzyme: no enzyme assigned
   note: natural substrates, protein
   ids: MetaCyc RXN-17930; BRENDA BR51830
72. Juglone + H2O <=> Naphthalene-1,2,4,8-tetrol
   enzyme: no enzyme assigned
   note: natural substrates
   ids: MetaCyc RXN-18102; BRENDA BR51840
73. 2 Naphthalene-1,2,4,8-tetrol + Oxygen <=> 2 3,5-Dihydroxy-1,4-naphthoquinone + 2 H2O
   enzyme: no enzyme assigned
   note: natural substrates
   ids: MetaCyc RXN-18103; BRENDA BR51841
74. a 2-[(omega-methylsulfanyl)alkyl]malate = a 2-[(omega-methylsulfanyl)alkyl]maleate + H2O
   enzyme: no enzyme assigned
   note: natural substrates, generic
   ids: MetaCyc RXN-18194; BRENDA BR51904
75. a 3-[(omega-methylsulfanyl)alkyl]malate = a 2-[(omega-methylsulfanyl)alkyl]maleate + H2O
   enzyme: no enzyme assigned
   note: natural substrates, generic
   ids: MetaCyc RXN-18195; BRENDA BR51905
76. L-cystine = L-thiocysteine + 2-aminoprop-2-enoate
   enzyme: no enzyme assigned
   note: natural substrates
   ids: MetaCyc RXN-15128; BRENDA BR51997
77. 2-amino-2-deoxy-D-gluconate = (2Z,4S,5R)-2-amino-4,5,6-trihydroxyhex-2-enoate + H2O
   enzyme: no enzyme assigned
   note: natural substrates
   ids: MetaCyc RXN-15571; BRENDA BR52121
78. (2Z,4S,5R)-2-amino-4,5,6-trihydroxyhex-2-enoate = (4S,5R)-4,5,6-trihydroxy-2-iminohexanoate
   enzyme: no enzyme assigned
   note: natural substrates
   ids: MetaCyc RXN-15572; BRENDA BR52122
79. (4S,5R)-4,5,6-trihydroxy-2-iminohexanoate + H2O = 2-dehydro-3-deoxy-D-gluconate + NH3
   enzyme: no enzyme assigned
   note: natural substrates
   ids: MetaCyc RXN-15573; BRENDA BR52123
80. 3beta-hydroxy-4beta-methyl-5alpha-cholest-7-ene-4alpha-carbaldehyde + 2 ferrocytochrome b5 + O2 + 2 H+ = 3beta-hydroxy-4beta-methyl-5alpha-cholest-7-ene-4alpha-carboxylate + 2 ferricytochrome b5 + H2O
   enzyme: no enzyme assigned
   note: the last step of three-step reaction (see R10057, R04501+R05733+R05734); natural substrates, protein
   ids: KEGG R05734; MetaCyc RXN-6269; BRENDA BR52138
81. S-adenosyl-L-methionine + an ornithine lipid = S-adenosyl-L-homocysteine + an N-methylornithine lipid
   enzyme: no enzyme assigned
   note: natural substrates
   ids: MetaCyc RXN-18674; BRENDA BR52161
82. S-adenosyl-L-methionine + an N-methylornithine lipid = S-adenosyl-L-homocysteine + an N,N-dimethylornithine lipid
   enzyme: no enzyme assigned
   note: natural substrates
   ids: MetaCyc RXN-18675; BRENDA BR52162
83. S-adenosyl-L-methionine + an N,N-dimethylornithine lipid = S-adenosyl-L-homocysteine + an N,N,N-trimethylornithine lipid
   enzyme: no enzyme assigned
   note: natural substrates
   ids: MetaCyc RXN-18676; BRENDA BR52163
84. [E2 ubiquitin-conjugating enzyme]-S-ubiquitinyl-L-cysteine + [RBR-type E3 ubiquitin transferase]-L-cysteine = [E2 ubiquitin-conjugating enzyme]-L-cysteine + [RBR-type E3 ubiquitin transferase]-S-ubiquitinyl-L-cysteine
   enzyme: no enzyme assigned
   note: natural substrates, protein
   ids: MetaCyc RXN-19353; BRENDA BR52251
85. 3-mercaptopyruvate + [3-mercaptopyruvate sulfurtransferase]-L-cysteine = pyruvate + [3-mercaptopyruvate sulfurtransferase]-S-sulfanyl-L-cysteine
   enzyme: no enzyme assigned
   note: natural substrates, protein
   ids: MetaCyc RXN-18702; BRENDA BR52328
86. [3-mercaptopyruvate sulfurtransferase]-S-sulfanyl-L-cysteine + reduced thioredoxin = hydrogen sulfide + [3-mercaptopyruvate sulfurtransferase]-L-cysteine + oxidized thioredoxin
   enzyme: no enzyme assigned
   note: natural substrates, generic, protein
   ids: MetaCyc RXN-18703; BRENDA BR52329
87. (D-alanyl)adenylate + holo-[D-alanyl-carrier protein] = AMP + D-alanyl-[D-alanyl-carrier protein]
   enzyme: no enzyme assigned
   note: natural substrates, protein
   ids: MetaCyc RXN-18012; BRENDA BR52382
88. an [RNA] containing cytidine = an [RNA]-3'-cytidine-2',3'-cyclophosphate + a 5'-hydroxy-ribonucleotide-3'-[RNA]
   enzyme: no enzyme assigned
   note: natural substrates, generic, nucleotide
   ids: MetaCyc RXN-19934; BRENDA BR52598
89. H2O + RNA terminal-2',3'-cyclic-phosphate <=> RNA 3'-terminal-phosphate
   enzyme: no enzyme assigned
   note: natural substrates
   ids: MetaCyc RXN-17911,RXN-19927,RXN-19931,RXN-19935,RXN-19937; SABIO-RK 12223; BRENDA BR52599,BR52602
90. an [RNA] containing uridine = an [RNA]-3'-uridine-2',3'-cyclophosphate + a 5'-hydroxy-ribonucleotide-3'-[RNA]
   enzyme: no enzyme assigned
   note: natural substrates, generic, nucleotide
   ids: MetaCyc RXN-19936; BRENDA BR52601
91. L-N,N-Dihydroxypolyhomomethionine <=> omega-(Methylthio)-(E)-alkanal oxime + CO2 + H2O
   enzyme: no enzyme assigned
   note: natural substrates, generic, polymer
   ids: MetaCyc RXN-13016,RXN-18174; BRENDA BR52628
92. 2',2'-dihydroxy-2-oxospirilloxanthin = 2,2'-dioxospirilloxanthin + H2O
   enzyme: no enzyme assigned
   note: natural substrates
   ids: MetaCyc RXN-15631; BRENDA BR52629
93. 2'-hydroxy-2-oxospirilloxanthin + reduced ferredoxin [iron-sulfur] cluster + O2 + 2 H+ = 2',2'-dihydroxy-2-oxospirilloxanthin + oxidized ferredoxin [iron-sulfur] cluster + H2O
   enzyme: no enzyme assigned
   note: natural substrates, generic, protein
   ids: MetaCyc RXN-15630; BRENDA BR52630
94. ATP + D-alanine = (D-alanyl)adenylate + diphosphate
   enzyme: no enzyme assigned
   note: natural substrates
   ids: MetaCyc RXN-18011; BRENDA BR52633
95. GDP-alpha-D-mannose + bis(myo-inositol) 1,3'-phosphate = GDP + 2-O-(beta-D-mannosyl)-bis(myo-inositol) 1,3'-phosphate
   enzyme: no enzyme assigned
   note: natural substrates
   ids: MetaCyc RXN-19965; BRENDA BR52645
96. a 14alpha-methylsteroid + 2 reduced ferredoxin [iron-sulfur] cluster + 2 H+ + O2 = a 14alpha-hydroxymethylsteroid + 2 oxidized ferredoxin [iron-sulfur] cluster + H2O
   enzyme: no enzyme assigned
   note: natural substrates, generic, protein
   ids: MetaCyc RXN-20133; BRENDA BR52675
97. a 14alpha-hydroxymethylsteroid + 2 reduced ferredoxin [iron-sulfur] cluster + 2 H+ + O2 = a 14alpha-formylsteroid + 2 oxidized ferredoxin [iron-sulfur] cluster + 2 H2O
   enzyme: no enzyme assigned
   note: natural substrates, generic, protein
   ids: MetaCyc RXN-20134; BRENDA BR52676
98. a 14alpha-formylsteroid + 2 reduced ferredoxin [iron-sulfur] cluster + 2 H+ + O2 = a DELTA14-steroid + formate + 2 oxidized ferredoxin [iron-sulfur] cluster + H2O
   enzyme: no enzyme assigned
   note: natural substrates, generic, protein
   ids: MetaCyc RXN-20135; BRENDA BR52677
99. luteothin + O2 + 2 reduced ferredoxin [iron-sulfur] cluster + 2 H+ = (7R)-7-hydroxyluteothin + H2O + 2 oxidized ferredoxin [iron-sulfur] cluster
   enzyme: no enzyme assigned
   note: natural substrates, generic, protein
   ids: MetaCyc RXN-20211; BRENDA BR52679
100. (7R)-7-hydroxyluteothin + O2 + 2 reduced ferredoxin [iron-sulfur] cluster + 2 H+ = aureothin + 2 H2O + 2 oxidized ferredoxin [iron-sulfur] cluster
   enzyme: no enzyme assigned
   note: natural substrates, generic, protein
   ids: MetaCyc RXN-20212; BRENDA BR52680
101. ATP + beta-D-GlcNAc-(1->4)-Mur2Ac(oyl-L-Ala-gamma-D-Glu-L-Lys-D-Ala-D-Ala)-diphospho-ditrans,octacis-undecaprenol = ADP + beta-D-GlcNAc-(1->4)-MurNAc-L-Ala-gamma-D-O-P-Glu-L-Lys-D-Ala-D-Ala-diphospho-ditrans,octacis-undecaprenol
   enzyme: no enzyme assigned
   note: natural substrates
   ids: MetaCyc RXN-11339; BRENDA BR52713
102. 3beta-Hydroxy-4,4-dimethylsteroid + NADH + H+ + Oxygen <=> 3beta-Hydroxy-4beta-hydroxymethyl-4alpha-methylsteroid + NAD+ + H2O
   enzyme: no enzyme assigned
   note: Requires cytochrome b5. Catalyzes 3 successive oxidations of 4,4-dimethyl-5α-cholest-7-en-3β-ol. Also acts on 4α-methyl-5α-cholest-7-en-3β-ol. The sterol can be based on cycloartenol as well as lanosterol. Formerly EC 1.14.99.16.; natural substrates, generic
   ids: MetaCyc RXN-20106; BRENDA BR52719
103. 3beta-Hydroxy-4beta-hydroxymethyl-4alpha-methylsteroid + NADH + H+ + Oxygen <=> 3beta-Hydroxy-4beta-formyl-4alpha-methylsteroid + NAD+ + 2 H2O
   enzyme: no enzyme assigned
   note: natural substrates, generic
   ids: MetaCyc RXN-20107; BRENDA BR52720
104. 3beta-Hydroxy-4beta-formyl-4alpha-methylsteroid + NADH + H+ + Oxygen <=> 3beta-Hydroxy-4alpha-methylsteroid-4beta-carboxylate + NAD+ + H2O
   enzyme: no enzyme assigned
   note: natural substrates, generic
   ids: MetaCyc RXN-20108; BRENDA BR52721
105. 4alpha-(hydroxymethyl)-4beta,14alpha-dimethyl-9beta,19-cyclo-5alpha-ergost-24(241)-en-3beta-ol + 2 ferrocytochrome b5 + O2 + 2 H+ = 4alpha-formyl-4beta,14alpha-dimethyl-9beta,19-cyclo-5alpha-ergost-24(241)-en-3beta-ol + 2 ferricytochrome b5 + 2 H2O
   enzyme: no enzyme assigned
   note: natural substrates, protein
   ids: MetaCyc RXN-11925; BRENDA BR52725
106. 24-methylidenelophenol + 2 ferrocytochrome b5 + O2 + 2 H+ = 4alpha-(hydroxymethyl)ergosta-7,24(241)-dien-3beta-ol + 2 ferricytochrome b5 + H2O
   enzyme: no enzyme assigned
   note: natural substrates, protein
   ids: MetaCyc RXN-11930; BRENDA BR52728
107. 4alpha-(hydroxymethyl)ergosta-7,24(241)-dien-3beta-ol + 2 ferrocytochrome b5 + O2 + 2 H+ = 4alpha-formylergosta-7,24(241)-dien-3beta-ol + 2 ferricytochrome b5 + 2 H2O
   enzyme: no enzyme assigned
   note: natural substrates, protein
   ids: MetaCyc RXN-11931; BRENDA BR52729
108. [protein]-N6-acetyl-L-lysine + NAD+ = [protein]-N6-[1,1-(5-adenosylyl-alpha-D-ribose-1,2-di-O-yl)ethyl]-L-lysine + nicotinamide
   enzyme: no enzyme assigned
   note: natural substrates, protein
   ids: MetaCyc RXN-19919; BRENDA BR52735
109. ATP + stearate = diphosphate + (stearoyl)adenylate
   enzyme: no enzyme assigned
   note: natural substrates
   ids: MetaCyc RXN-17325; BRENDA BR52755
110. (stearoyl)adenylate + a holo-[(hydroxy)phthioceranic acid synthase] = AMP + a stearoyl-[(hydroxy)phthioceranic acid synthase]
   enzyme: no enzyme assigned
   note: natural substrates, protein
   ids: MetaCyc RXN-18543; BRENDA BR52756
111. a [histone H3]-N6-methyl-L-lysine36 + 2-oxoglutarate + O2 = a [histone H3]-L-lysine36 + succinate + formaldehyde + CO2
   enzyme: no enzyme assigned
   note: natural substrates, protein
   ids: MetaCyc RXN-20637; BRENDA BR52782
112. a [histone H3]-N6,N6,N6-trimethyl-L-lysine9 + 2-oxoglutarate + O2 = a [histone H3]-N6,N6-dimethyl-L-lysine9 + succinate + formaldehyde + CO2
   enzyme: no enzyme assigned
   note: natural substrates, protein
   ids: MetaCyc RXN-20623; BRENDA BR52783
113. a [histone H3]-N6,N6-dimethyl-L-lysine9 + 2-oxoglutarate + O2 = a [histone H3]-N6-methyl-L-lysine9 + succinate + formaldehyde + CO2
   enzyme: no enzyme assigned
   note: natural substrates, protein
   ids: MetaCyc RXN-20629; BRENDA BR52784
114. a [histone H3]-N6,N6-dimethyl-L-lysine4 + 2-oxoglutarate + O2 = a [histone H3]-N6-methyl-L-lysine4 + succinate + formaldehyde + CO2
   enzyme: no enzyme assigned
   note: natural substrates, protein
   ids: MetaCyc RXN-20628; BRENDA BR52785
115. a [histone H3]-N6-methyl-L-lysine4 + 2-oxoglutarate + O2 = a [histone H3]-L-lysine4 + succinate + formaldehyde + CO2
   enzyme: no enzyme assigned
   note: natural substrates, protein
   ids: MetaCyc RXN-20634; BRENDA BR52786
116. a [histone H3]-N6-methyl-L-lysine9 + 2-oxoglutarate + O2 = a [histone H3]-L-lysine9 + succinate + formaldehyde + CO2
   enzyme: no enzyme assigned
   note: natural substrates, protein
   ids: MetaCyc RXN-20635; BRENDA BR52790
117. a [histone H3]-N6,N6,N6-trimethyl-L-lysine27 + 2-oxoglutarate + O2 = a [histone H3]-N6,N6-dimethyl-L-lysine27 + succinate + formaldehyde + CO2
   enzyme: no enzyme assigned
   note: natural substrates, protein
   ids: MetaCyc RXN-20624; BRENDA BR52792,BS449033
118. a [histone H3]-N6,N6-dimethyl-L-lysine27 + 2-oxoglutarate + O2 = a [histone H3]-N6-methyl-L-lysine27 + succinate + formaldehyde + CO2
   enzyme: no enzyme assigned
   note: natural substrates, protein
   ids: MetaCyc RXN-20630; BRENDA BR52793,BS449043
119. a [histone H3]-N6,N6,N6-trimethyl-L-lysine36 + 2-oxoglutarate + O2 = a [histone H3]-N6,N6-dimethyl-L-lysine36 + succinate + formaldehyde + CO2
   enzyme: no enzyme assigned
   note: natural substrates, protein
   ids: MetaCyc RXN-20625; BRENDA BR52795
120. a [histone H3]-N6,N6-dimethyl-L-lysine4 + acceptor + H2O = a [histone H3]-N6-methyl-L-lysine4 + formaldehyde + reduced acceptor
   enzyme: no enzyme assigned
   note: natural substrates, generic, protein
   ids: MetaCyc RXN66-607; BRENDA BR52798
121. a [histone H3]-N6-methyl-L-lysine4 + acceptor + H2O = a [histone H3]-L-lysine4 + formaldehyde + reduced acceptor
   enzyme: no enzyme assigned
   note: natural substrates, generic, protein
   ids: MetaCyc RXN66-608; BRENDA BR52799
122. S-adenosyl-L-methionine + a [histone H3]-N6-methyl-L-lysine27 = S-adenosyl-L-homocysteine + a [histone H3]-N6,N6-dimethyl-L-lysine27
   enzyme: no enzyme assigned
   note: natural substrates, protein
   ids: MetaCyc RXN-20606; BRENDA BR52813,BS448928
123. S-adenosyl-L-methionine + a [histone H3]-N6,N6-dimethyl-L-lysine27 = S-adenosyl-L-homocysteine + a [histone H3]-N6,N6,N6-trimethyl-L-lysine27
   enzyme: no enzyme assigned
   note: natural substrates, protein
   ids: MetaCyc RXN-20612; BRENDA BR52814,BS448925
124. S-adenosyl-L-methionine + a [histone H3]-L-lysine36 = S-adenosyl-L-homocysteine + a [histone H3]-N6-methyl-L-lysine36
   enzyme: no enzyme assigned
   note: natural substrates, protein
   ids: MetaCyc RXN-20601; BRENDA BR52817
125. S-adenosyl-L-methionine + a [histone H3]-N6-methyl-L-lysine36 = S-adenosyl-L-homocysteine + a [histone H3]-N6,N6-dimethyl-L-lysine36
   enzyme: no enzyme assigned
   note: natural substrates, protein
   ids: MetaCyc RXN-20607; BRENDA BR52818
126. S-adenosyl-L-methionine + a [histone H3]-N6,N6-dimethyl-L-lysine36 = S-adenosyl-L-homocysteine + a [histone H3]-N6,N6,N6-trimethyl-L-lysine36
   enzyme: no enzyme assigned
   note: natural substrates, protein
   ids: MetaCyc RXN-20613; BRENDA BR52820
127. S-adenosyl-L-methionine + a [histone H3]-L-lysine79 = S-adenosyl-L-homocysteine + a [histone H3]-N6-methyl-L-lysine79
   enzyme: no enzyme assigned
   note: natural substrates, protein
   ids: MetaCyc RXN-20602; BRENDA BR52822
128. S-adenosyl-L-methionine + a [histone H3]-N6-methyl-L-lysine79 = S-adenosyl-L-homocysteine + a [histone H3]-N6,N6-dimethyl-L-lysine79
   enzyme: no enzyme assigned
   note: natural substrates, protein
   ids: MetaCyc RXN-20608; BRENDA BR52823
129. S-adenosyl-L-methionine + a [histone H3]-N6,N6-dimethyl-L-lysine79 = S-adenosyl-L-homocysteine + a [histone H3]-N6,N6,N6-trimethyl-L-lysine79
   enzyme: no enzyme assigned
   note: natural substrates, protein
   ids: MetaCyc RXN-20614; BRENDA BR52824
130. 3-methylbutyl acetate + H2O = 3-methylbutanol + acetate
   enzyme: no enzyme assigned
   note: natural substrates
   ids: MetaCyc RXN-19385; SABIO-RK 13427; BRENDA BR52932
131. a long-chain fatty-acyl adenylate ester + holo-[(phenol)carboxyphthiodiolenone synthase] = AMP + a long-chain acyl-[(phenol)carboxyphthiodiolenone synthase]
   enzyme: no enzyme assigned
   note: natural substrates, generic, protein
   ids: MetaCyc RXN-18534; BRENDA BR52956
132. [E2 ubiquitin-conjugating enzyme]-S-ubiquitinyl-L-cysteine + [RCR-type E3 ubiquitin transferase]-L-cysteine = [E2 ubiquitin-conjugating enzyme]-L-cysteine + [RCR-type E3 ubiquitin transferase]-S-ubiquitinyl-L-cysteine
   enzyme: no enzyme assigned
   note: natural substrates, protein
   ids: MetaCyc RXN-19963; BRENDA BR52992
133. S-adenosyl-L-methionine + a [histone H4]-N6,N6-dimethyl-L-lysine20 = S-adenosyl-L-homocysteine + a [histone H4]-N6,N6,N6-trimethyl-L-lysine20
   enzyme: no enzyme assigned
   note: natural substrates, protein
   ids: MetaCyc RXN-20615; BRENDA BR53118,BS455576
134. 3-Oxo-Delta1-steroid + H2O <=> 1-Hydroxy-3-oxo-steroid
   enzyme: no enzyme assigned
   note: natural substrates, generic
   ids: MetaCyc RXN-21498; BRENDA BR53185
135. a 1-hydroxy-3-oxo-steroid + acceptor = a steroid 1,3-dione + reduced acceptor
   enzyme: no enzyme assigned
   note: natural substrates, generic
   ids: MetaCyc RXN-21499; BRENDA BR53186
136. (glycyl)adenylate + holo-[glycyl-carrier protein] = AMP + glycyl-[glycyl-carrier protein]
   enzyme: no enzyme assigned
   note: natural substrates, protein
   ids: MetaCyc RXN-19456; BRENDA BR53251
137. (L-alanyl)adenylate + holo-[L-alanyl-carrier protein] = AMP + L-alanyl-[L-alanyl-carrier protein]
   enzyme: no enzyme assigned
   note: natural substrates, protein
   ids: MetaCyc RXN-19478; BRENDA BR53254
138. (L-glutamyl)adenylate + holo-[L-glutamyl-carrier protein] = AMP + L-glutamyl-[L-glutamyl-carrier protein]
   enzyme: no enzyme assigned
   note: natural substrates, protein
   ids: MetaCyc RXN-19483; BRENDA BR53257
139. ATP + tryptophan = diphosphate + (L-tryptophyl)adenylate
   enzyme: no enzyme assigned
   note: natural substrates
   ids: MetaCyc RXN-19475; BRENDA BR53321
140. (L-tryptophyl)adenylate + holo-[L-tryptophyl-carrier protein] = AMP + L-tryptophyl-[L-tryptophyl-carrier protein]
   enzyme: no enzyme assigned
   note: natural substrates, protein
   ids: MetaCyc RXN-19476; BRENDA BR53322
141. L-aspartate + NADPH + H+ + O2 = N-hydroxy-L-aspartate + NADP+ + H2O
   enzyme: no enzyme assigned
   note: natural substrates
   ids: MetaCyc RXN-22529; BRENDA BR53338
142. N-hydroxy-L-aspartate + NADPH + H+ + O2 = N,N-dihydroxy-L-aspartate + NADP+ + H2O
   enzyme: no enzyme assigned
   note: natural substrates
   ids: MetaCyc RXN-22530; BRENDA BR53339
143. Nomega-methyl-L-arginine + NADH + H+ + O2 = Ndelta-hydroxy-Nomega-methyl-L-arginine + NAD+ + H2O
   enzyme: no enzyme assigned
   note: natural substrates
   ids: MetaCyc RXN-22534; BRENDA BR53344
144. Ndelta-hydroxy-Nomega-methyl-L-arginine + NADH + H+ + O2 = Ndelta,Nomega'-dihydroxy-Nomega-methyl-L-arginine + NAD+ + H2O
   enzyme: no enzyme assigned
   note: natural substrates
   ids: MetaCyc RXN-22535; BRENDA BR53345,BS460219
145. Ndelta,Nomega'-dihydroxy-Nomega-methyl-L-arginine + O2 = Ndelta-hydroxy-Nomega-methyl-Nomega-nitroso-L-citrulline + H2O
   enzyme: no enzyme assigned
   note: natural substrates
   ids: MetaCyc RXN-22536; BRENDA BR53346,BS460218
146. ATP + [beta-tubulin]-L-glutamate + L-glutamate = [beta-tubulin]-(gamma-L-glutamyl)-L-glutamate + ADP + phosphate
   enzyme: no enzyme assigned
   note: natural substrates
   ids: MetaCyc RXN-20876; BRENDA BR53386
147. ATP + [beta-tubulin]-(gamma-L-glutamyl)-L-glutamate + L-glutamate = [beta-tubulin]-(alpha-L-glutamyl-gamma-L-glutamyl)-L-glutamate + ADP + phosphate
   enzyme: no enzyme assigned
   note: natural substrates
   ids: MetaCyc RXN-20877; BRENDA BR53387